MNXR190638: alpha-ketosubmerate:CoA ligase

Reaction: acetyl-CoA (MNXM1104266) + 2-oxooctanedioic acid (MNXM114285) + H2O (WATER) = (R)-glycerate (MNXM1136254) + 6-carboxyhexanoyl-CoA (MNXM727687)
Not balanced or not checked.

The same reaction in each source database:
- BiGG AKSCAL: (R)-Glycerate + Pimeloyl-CoA = Acetyl-CoA + H2O H2O + 2-oxooctanedioic acid
- ModelSEED rxn10436 (alpha-ketosubmerate:CoA ligase; AKSCAL): H2O + Acetyl-CoA + 2-oxooctanedioic acid = Glycerate + Pimeloyl-CoA
